2alpha-hydroxy-ent-cassadiene (cpd31693) in ModelSEED biochemistry

formula C20H32O2, charge 0, mass 304.472; SMILES C=CC1=CC[C@@H]2[C@H](CC[C@@H]3C(C)(C)[C@H](O)[C@H](O)C[C@@]23C)[C@@H]1C; InChIKey FMPZXFBEGPUMKF-HUIUSYGUSA-N

Synonyms: (2alpha,3alpha,5beta,8alpha,9beta,10alpha,14beta)-13-ethenyl-14-methylpodocarp-12-ene-2,3-diol; ent-cassa-12,15-dien-2beta,3beta-diol; ent-cassa-12,15-dien-2beta,3beta-ol

MetaCyc CPD-20413; ChEBI 138968

Formed in:
- O2 + Reduced flavin + ent-cassa-12,15-dien-2beta-ol <=> H2O + H+ + Flavin + 2alpha-hydroxy-ent-cassadiene (rxn41614)
- O2 + ent-cassa-12,15-dien-2beta-ol + reduced [NADPH--hemoprotein reductase] <=> H2O + H+ + 2alpha-hydroxy-ent-cassadiene + oxidized [NADPH--hemoprotein reductase] (rxn53909)
Consumed in:
- O2 + Reduced flavin + 2alpha-hydroxy-ent-cassadiene <=> 2 H2O + H+ + Flavin + ent-3beta-hydroxycassa-12,15-dien-2-one (rxn44684)
- O2 + 2alpha-hydroxy-ent-cassadiene + reduced [NADPH--hemoprotein reductase] <=> 2 H2O + H+ + ent-3beta-hydroxycassa-12,15-dien-2-one + oxidized [NADPH--hemoprotein reductase] (rxn53910)